Pathway figure: ncRNAs Regulate Cell Death Pathways to Influence HCC ChemoresistanceMultiple miRNAs and lncRNAs act as mediators of the autophagic process in HCC cells by regulating the PI3K/Akt signaling pathway
Paper: The Underlying Mechanisms of Noncoding RNAs in the Chemoresistance of Hepatocellular Carcinoma. Man Wang, et al. Mol Ther Nucleic Acids. 2020 Sep 4;21:13-27. PMC7270498, F2
Possible Homo sapiens genes, matched automatically to the figure's text: FASLG, FAS, CASC2, FADD, TP53INP1, LINC-ROR, GAS5, SNHG16, LNCARSR, PTEN, BID, SNHG1, NEAT1, BAX, MTOR, PDIA3P1, ULK1, ATG4D, ATG16L1, ATG12, ATG5, HULC, MALAT1

Caption: ncRNAs Regulate Cell Death Pathways to Influence HCC ChemoresistanceMultiple miRNAs and lncRNAs act as mediators of the autophagic process in HCC cells by regulating the PI3K/Akt signaling pathway. They also control the expression of key autophagy-related proteins, including Sirt1, LC3, and ATGs. Several miRNAs and lncRNAs participate in FAS-mediated extrinsic apoptosis in HCC cells by targeting FASLG, caspase-8, and caspase-3. miRNAs and lncRNAs are also involved in mitochondria-mediated intrinsic apoptosis by modulating the NF-κB and p53 signaling pathways. In addition, miR-125b and miR-122 can suppress glucose metabolism and thus regulate HCC cell growth and apoptosis. RTK, receptor tyrosine kinase; RASAL1, RAS protein activator like-1; PTEN, phosphatase and tensin homolog; PI3K, phosphoinositide 3-kinase; Akt, protein kinase B; mTOR, mammalian target of rapamycin; ULK1, unc-51-like kinase 1; ATG, autophagy-related gene; ATG16L1, ATG16-like 1; Sirt1, silent information regulator 1; LC3, microtubule-associated protein 1 light chain 3; TP53INP1, tumor protein 53-induced nuclear protein 1; NF-κB, nuclear factor-B; IKBKB, inhibitor of NF-κB kinase β; FASLG, FAS ligand; FADD, FAS-associating protein with death domain; Bcl-2, B cell lymphoma-2; Bax, Bcl-2-associated X protein; Bid, Bcl-2-interacting domain death agonist; tBid, truncated Bid; GLUT, glucose transporter; HK II, hexokinase II; G6P, glucose-6-phosphate; PEP, phosphoenolpyruvate; PKM2, pyruvate kinase M2; TCA, tricarboxylic acid.
